heme o synthase
Rhea reaction RHEA:28070 (part 1 of 2)

Enzyme classification: EC 2.5.1.141, heme o synthase
Equation: heme b + (2E,6E)-farnesyl diphosphate + H2O = Fe(II)-heme o + diphosphate
Participants:
- heme b [ferroheme b(2−)]: CHEBI:60344; formula C34H30FeN4O4, charge -2; SMILES C=CC1=C(C)C2=Cc3c(C=C)c(C)c4n3[Fe-2]35n6c(c(C)c(CCC(=O)[O-])c6=CC6=[N+]3C(=C4)C(C)=C6CCC(=O)[O-])=CC1=[N+]25
- (2E,6E)-farnesyl diphosphate [2-trans,6-trans-farnesyl diphosphate(3−)]: CHEBI:175763; formula C15H25O7P2, charge -3; SMILES CC(C)=CCC/C(C)=C/CC/C(C)=C/COP(=O)([O-])OP(=O)([O-])[O-]
- H2O [water]: CHEBI:15377; formula H2O, charge 0; SMILES O
- Fe(II)-heme o [ferroheme o(2−)]: CHEBI:60530; formula C49H56FeN4O5, charge -2; SMILES C=CC1=C(C)C2=[N+]3C1=Cc1c(C)c(CCC(=O)[O-])c4n1[Fe-2]31n3c(c(C)c([C@@H](O)CC/C=C(\C)CC/C=C(\C)CCC=C(C)C)c3=C2)=CC2=[N+]1C(=C4)C(CCC(=O)[O-])=C2C
- diphosphate [diphosphate(3−)]: CHEBI:33019; formula HO7P2, charge -3; SMILES O=P([O-])([O-])OP(=O)([O-])O
Reaction SMILES (left to right): C=CC1=C(C)/C2=C/C3=C(C=C)C(C)=C4/C=C5/C(C)=C(CCC(=O)[O-])C6=[N+]5[Fe-2]5(N43)N3C(=C6)C(CCC(=O)[O-])=C(C)/C3=C/C1=[N+]25.CC(C)=CCC/C(C)=C/CC/C(C)=C/COP(=O)([O-])OP(=O)([O-])[O-].[H]O[H]>>C=CC1=C(C)C2=[N+]3/C1=C\C1=C(C)C(CCC(=O)[O-])=C4C=C5C(CCC(=O)[O-])=C(C)C6=[N+]5[Fe-2]3(N41)N1/C(=C\6)C(C)=C([C@@H](O)CC/C=C(\C)CC/C=C(\C)CCC=C(C)C)/C1=C/2.O=P([O-])([O-])OP(=O)([O-])O
Status: approved, chemically balanced.
Gene Ontology function: GO:0008495 protoheme IX farnesyltransferase activity
Cross-references: EcoCyc HEMEOSYN-RXN; MetaCyc HEMEOSYN-RXN; KEGG R07411

Enzymes curated in Swiss-Prot (537 proteins, 499 organisms):
- Bacillus subtilis (strain 168): ctaB1, Protoheme IX farnesyltransferase 1 (O31652); ctaB2, Protoheme IX farnesyltransferase 2 (P24009; experimental; PMID:19204012)
- Escherichia coli (strain K12): cyoE, Protoheme IX farnesyltransferase (P0AEA5; experimental; PMID:8253713)
- Acaryochloris marina (strain MBIC 11017): ctaB, Protoheme IX farnesyltransferase (B0C0A5; by sequence model)
- Acidiphilium cryptum (strain JF-5): ctaB, Protoheme IX farnesyltransferase (A5G0I2; by sequence model)
- Acidothermus cellulolyticus (strain ATCC 43068 / DSM 8971 / 11B): ctaB, Protoheme IX farnesyltransferase (A0LTZ0; by sequence model)
- Acidovorax ebreus (strain TPSY) (Diaphorobacter sp. (strain TPSY)): ctaB, Protoheme IX farnesyltransferase (B9MF14; by sequence model)
- Acidovorax sp. (strain JS42): ctaB, Protoheme IX farnesyltransferase (A1WBL5; by sequence model)
- Acinetobacter baumannii (strain AB0057): cyoE, Protoheme IX farnesyltransferase (B7IBC0; by sequence model)
- Acinetobacter baumannii (strain AB307-0294): cyoE, Protoheme IX farnesyltransferase (B7H0K1; by sequence model)
- Acinetobacter baumannii (strain ATCC 17978 / DSM 105126 / CIP 53.77 / LMG 1025 / NCDC KC755 / 5377): cyoE, Protoheme IX farnesyltransferase (A3M6Q3; by sequence model)
- Acinetobacter baumannii (strain AYE): cyoE, Protoheme IX farnesyltransferase (B0V7G8; by sequence model)
- Acinetobacter baumannii (strain SDF): cyoE, Protoheme IX farnesyltransferase (B0VM11; by sequence model)
- Acinetobacter baylyi (strain ATCC 33305 / BD413 / ADP1): cyoE, Protoheme IX farnesyltransferase (Q6F9R1; by sequence model)
- Aeromonas hydrophila subsp. hydrophila (strain ATCC 7966 / DSM 30187 / BCRC 13018 / CCUG 14551 / JCM 1027 / KCTC 2358 / NCIMB 9240 / NCTC 8049): cyoE, Protoheme IX farnesyltransferase (A0KME5; by sequence model)
- Aeromonas salmonicida (strain A449): cyoE, Protoheme IX farnesyltransferase (A4SPY8; by sequence model)
- Aeropyrum pernix (strain ATCC 700893 / DSM 11879 / JCM 9820 / NBRC 100138 / K1): ctaB, Protoheme IX farnesyltransferase (Q9YAR5; by sequence model)
- Afipia carboxidovorans (strain ATCC 49405 / DSM 1227 / KCTC 32145 / OM5) (Oligotropha carboxidovorans): ctaB, Protoheme IX farnesyltransferase (B6JDB7; by sequence model)
- Agrobacterium fabrum (strain C58 / ATCC 33970) (Agrobacterium tumefaciens (strain C58)): ctaB, Protoheme IX farnesyltransferase (A9CJX3; by sequence model)
- Albidiferax ferrireducens (strain ATCC BAA-621 / DSM 15236 / T118) (Rhodoferax ferrireducens): ctaB, Protoheme IX farnesyltransferase (Q21XT4; by sequence model)
- Alcanivorax borkumensis (strain ATCC 700651 / DSM 11573 / NCIMB 13689 / SK2): cyoE, Protoheme IX farnesyltransferase (Q0VN94; by sequence model)
- Aliivibrio salmonicida (strain LFI1238) (Vibrio salmonicida (strain LFI1238)): cyoE, Protoheme IX farnesyltransferase (B6EQE1; by sequence model)
- Alkalihalophilus pseudofirmus (strain ATCC BAA-2126 / JCM 17055 / OF4) (Bacillus pseudofirmus): ctaB, Protoheme IX farnesyltransferase (Q04444)
- Alkalilimnicola ehrlichii (strain ATCC BAA-1101 / DSM 17681 / MLHE-1): cyoE, Protoheme IX farnesyltransferase (Q0ABY1; by sequence model)
- Anaeromyxobacter dehalogenans (strain 2CP-C): ctaB, Protoheme IX farnesyltransferase (Q2IPE5; by sequence model)
- Anaeromyxobacter sp. (strain Fw109-5): ctaB, Protoheme IX farnesyltransferase (A7H8V9; by sequence model)
- Anaplasma marginale (strain Florida): ctaB, Protoheme IX farnesyltransferase (B9KGP6; by sequence model)
- Anaplasma marginale (strain St. Maries): ctaB, Protoheme IX farnesyltransferase (Q5P9Y8; by sequence model)
- Anaplasma phagocytophilum (strain HZ): ctaB, Protoheme IX farnesyltransferase (Q2GJ17; by sequence model)
- Aquifex aeolicus (strain VF5): ctaB, Protoheme IX farnesyltransferase (O66544; by sequence model)
- Arabidopsis thaliana (Mouse-ear cress): COX10, Protoheme IX farnesyltransferase, mitochondrial (O64886; by similarity)
- Archaeoglobus fulgidus (strain ATCC 49558 / DSM 4304 / JCM 9628 / NBRC 100126 / VC-16): ctaB, Protoheme IX farnesyltransferase (O28243; by sequence model)
- Aromatoleum aromaticum (strain DSM 19018 / LMG 30748 / EbN1) (Azoarcus sp. (strain EbN1)): ctaB, Protoheme IX farnesyltransferase (Q5P2E3; by sequence model)
- Arthrobacter sp. (strain FB24): ctaB, Protoheme IX farnesyltransferase (A0JWQ8; by sequence model)
- Aspergillus fumigatus (strain ATCC MYA-4609 / CBS 101355 / FGSC A1100 / Af293) (Neosartorya fumigata): cox10, Protoheme IX farnesyltransferase, mitochondrial (Q4WP81; by similarity)
- Aspergillus nidulans (strain FGSC A4 / ATCC 38163 / CBS 112.46 / NRRL 194 / M139) (Emericella nidulans): cox10, Protoheme IX farnesyltransferase, mitochondrial (Q5BCK8; by similarity)
- Azoarcus olearius: ctaB, Protoheme IX farnesyltransferase (A1KAQ4; by sequence model)
- Azorhizobium caulinodans (strain ATCC 43989 / DSM 5975 / JCM 20966 / LMG 6465 / NBRC 14845 / NCIMB 13405 / ORS 571): ctaB, Protoheme IX farnesyltransferase (A8IDL3; by sequence model)
- Azotobacter vinelandii (strain DJ / ATCC BAA-1303): cyoE, Protoheme IX farnesyltransferase (C1DG34; by sequence model)
- Bacillus anthracis: ctaB, Protoheme IX farnesyltransferase (Q81MT8; by sequence model)
- Bacillus anthracis (strain A0248): ctaB, Protoheme IX farnesyltransferase (C3P6V2; by sequence model)
- Bacillus anthracis (strain CDC 684 / NRRL 3495): ctaB, Protoheme IX farnesyltransferase (C3LI11; by sequence model)
- Bacillus cereus (strain 03BB102): ctaB, Protoheme IX farnesyltransferase (C1EPV9; by sequence model)
- Bacillus cereus (strain AH187): ctaB, Protoheme IX farnesyltransferase (B7HMC9; by sequence model)
- Bacillus cereus (strain AH820): ctaB, Protoheme IX farnesyltransferase (B7JK33; by sequence model)
- Bacillus cereus (strain ATCC 10987 / NRS 248): ctaB, Protoheme IX farnesyltransferase (Q732C2; by sequence model)
- Bacillus cereus (strain ATCC 14579 / DSM 31 / CCUG 7414 / JCM 2152 / NBRC 15305 / NCIMB 9373 / NCTC 2599 / NRRL B-3711): ctaB, Protoheme IX farnesyltransferase (Q819N1; by sequence model)
- Bacillus cereus (strain B4264): ctaB, Protoheme IX farnesyltransferase (B7H6T1; by sequence model)
- Bacillus cereus (strain G9842): ctaB, Protoheme IX farnesyltransferase (B7IVI2; by sequence model)
- Bacillus cereus (strain Q1): ctaB, Protoheme IX farnesyltransferase (B9IW24; by sequence model)
- Bacillus cereus (strain ZK / E33L): ctaB, Protoheme IX farnesyltransferase (Q635Y1; by sequence model)
- Bacillus cytotoxicus (strain DSM 22905 / CIP 110041 / 391-98 / NVH 391-98): ctaB1, Protoheme IX farnesyltransferase 1 (A7GNP0; by sequence model); ctaB2, Protoheme IX farnesyltransferase 2 (A7GRX3; by sequence model)
- Bacillus licheniformis (strain ATCC 14580 / DSM 13 / JCM 2505 / CCUG 7422 / NBRC 12200 / NCIMB 9375 / NCTC 10341 / NRRL NRS-1264 / Gibson 46): ctaB, Protoheme IX farnesyltransferase (Q65K13; by sequence model)
- Bacillus mycoides (strain KBAB4) (Bacillus weihenstephanensis): ctaB, Protoheme IX farnesyltransferase (A9VUA6; by sequence model)
- Bacillus pumilus (strain SAFR-032): ctaB, Protoheme IX farnesyltransferase (A8FCU6; by sequence model)
- Bacillus thuringiensis (strain Al Hakam): ctaB, Protoheme IX farnesyltransferase (A0RHW3; by sequence model)
- Bacillus thuringiensis subsp. konkukian (strain 97-27): ctaB, Protoheme IX farnesyltransferase (Q6HEL9; by sequence model)
- Bacillus velezensis (strain DSM 23117 / BGSC 10A6 / LMG 26770 / FZB42) (Bacillus amyloliquefaciens subsp. plantarum): ctaB1, Protoheme IX farnesyltransferase 1 (A7Z2K2; by sequence model); ctaB2, Protoheme IX farnesyltransferase 2 (A7Z4B1; by sequence model)
- Bartonella bacilliformis (strain ATCC 35685 / KC583 / Herrer 020/F12,63): ctaB, Protoheme IX farnesyltransferase (A1URX1; by sequence model)
- Bartonella henselae (strain ATCC 49882 / DSM 28221 / CCUG 30454 / Houston 1) (Rochalimaea henselae): ctaB, Protoheme IX farnesyltransferase (Q6G4C6; by sequence model)
- Bartonella quintana (strain Toulouse) (Rochalimaea quintana): ctaB, Protoheme IX farnesyltransferase (Q6G0D0; by sequence model)
- Bartonella tribocorum (strain DSM 28219 / CCUG 45778 / CIP 105476 / IBS 506): ctaB, Protoheme IX farnesyltransferase (A9IQQ6; by sequence model)
- Baumannia cicadellinicola subsp. Homalodisca coagulata: cyoE, Protoheme IX farnesyltransferase (Q1LTJ4; by sequence model)
- Bdellovibrio bacteriovorus (strain ATCC 15356 / DSM 50701 / NCIMB 9529 / HD100): ctaB, Protoheme IX farnesyltransferase (Q6MR11; by sequence model)
- Beijerinckia indica subsp. indica (strain ATCC 9039 / DSM 1715 / NCIMB 8712): ctaB, Protoheme IX farnesyltransferase (B2IGJ6; by sequence model)
- Blochmanniella floridana: cyoE, Protoheme IX farnesyltransferase (Q7VRH6; by sequence model)
- Blochmanniella pennsylvanica (strain BPEN): cyoE, Protoheme IX farnesyltransferase (Q493G3; by sequence model)
- Bordetella avium (strain 197N): ctaB, Protoheme IX farnesyltransferase (Q2KTX0; by sequence model)
- Bordetella bronchiseptica (strain ATCC BAA-588 / NCTC 13252 / RB50) (Alcaligenes bronchisepticus): ctaB, Protoheme IX farnesyltransferase (Q7WE16; by sequence model)
- Bordetella parapertussis (strain 12822 / ATCC BAA-587 / NCTC 13253): ctaB, Protoheme IX farnesyltransferase (Q7W316; by sequence model)
- Bordetella pertussis (strain Tohama I / ATCC BAA-589 / NCTC 13251): ctaB, Protoheme IX farnesyltransferase (Q7VT22; by sequence model)
- Bordetella petrii (strain ATCC BAA-461 / DSM 12804 / CCUG 43448 / CIP 107267 / Se-1111R): ctaB, Protoheme IX farnesyltransferase (A9HWL4; by sequence model)
- Bradyrhizobium diazoefficiens (strain JCM 10833 / BCRC 13528 / IAM 13628 / NBRC 14792 / USDA 110): ctaB, Protoheme IX farnesyltransferase (Q9RM98; by sequence model)
- Bradyrhizobium sp. (strain BTAi1 / ATCC BAA-1182): ctaB, Protoheme IX farnesyltransferase (A5EA98; by sequence model)
- Bradyrhizobium sp. (strain ORS 278): ctaB, Protoheme IX farnesyltransferase (A4Z2D2; by sequence model)
- Brucella anthropi (strain ATCC 49188 / DSM 6882 / CCUG 24695 / JCM 21032 / LMG 3331 / NBRC 15819 / NCTC 12168 / Alc 37) (Ochrobactrum anthropi): ctaB, Protoheme IX farnesyltransferase (A6WWG0; by sequence model)
- Brucella canis (strain ATCC 23365 / NCTC 10854 / RM-666): ctaB, Protoheme IX farnesyltransferase (A9M8Z3; by sequence model)
- Brucella melitensis biotype 1 (strain ATCC 23456 / CCUG 17765 / NCTC 10094 / 16M): ctaB, Protoheme IX farnesyltransferase (P67053; by sequence model)
- Brucella melitensis biotype 2 (strain ATCC 23457): ctaB, Protoheme IX farnesyltransferase (C0RHH6; by sequence model)
- Brucella ovis (strain ATCC 25840 / 63/290 / NCTC 10512): ctaB, Protoheme IX farnesyltransferase (A5VP40; by sequence model)
- Brucella suis (strain ATCC 23445 / NCTC 10510): ctaB, Protoheme IX farnesyltransferase (B0CKF4; by sequence model)
- Brucella suis biovar 1 (strain 1330): ctaB, Protoheme IX farnesyltransferase (P67054; by sequence model)
- Buchnera aphidicola subsp. Acyrthosiphon pisum (strain 5A): cyoE, Protoheme IX farnesyltransferase (B8D9P5; by sequence model)
- Buchnera aphidicola subsp. Acyrthosiphon pisum (strain APS) (Acyrthosiphon pisum symbiotic bacterium): cyoE, Protoheme IX farnesyltransferase (P57540; by sequence model)
- Buchnera aphidicola subsp. Acyrthosiphon pisum (strain Tuc7): cyoE, Protoheme IX farnesyltransferase (B8D7Z7; by sequence model)
- Buchnera aphidicola subsp. Baizongia pistaciae (strain Bp): cyoE, Protoheme IX farnesyltransferase (Q89AA7; by sequence model)
- Buchnera aphidicola subsp. Cinara cedri (strain Cc): cyoE, Protoheme IX farnesyltransferase (Q057F2; by sequence model)
- Buchnera aphidicola subsp. Schizaphis graminum (strain Sg): cyoE, Protoheme IX farnesyltransferase (Q8K997; by sequence model)
- Burkholderia ambifaria (strain ATCC BAA-244 / DSM 16087 / CCUG 44356 / LMG 19182 / AMMD) (Burkholderia cepacia (strain AMMD)): ctaB, Protoheme IX farnesyltransferase (Q0BBM3; by sequence model)
- Burkholderia ambifaria (strain MC40-6): ctaB, Protoheme IX farnesyltransferase (B1YN86; by sequence model)
- Burkholderia cenocepacia (strain ATCC BAA-245 / DSM 16553 / LMG 16656 / NCTC 13227 / J2315 / CF5610) (Burkholderia cepacia (strain J2315)): ctaB, Protoheme IX farnesyltransferase (B4EA84; by sequence model)
- Burkholderia cenocepacia (strain HI2424): ctaB, Protoheme IX farnesyltransferase (A0KAR0; by sequence model)
- Burkholderia lata (strain ATCC 17760 / DSM 23089 / LMG 22485 / NCIMB 9086 / R18194 / 383): ctaB, Protoheme IX farnesyltransferase (Q39CQ5; by sequence model)
- Burkholderia mallei (strain ATCC 23344): ctaB, Protoheme IX farnesyltransferase (Q62F61; by sequence model)
- Burkholderia mallei (strain NCTC 10229): ctaB, Protoheme IX farnesyltransferase (A2S646; by sequence model)
- Burkholderia mallei (strain NCTC 10247): ctaB, Protoheme IX farnesyltransferase (A3MQ44; by sequence model)
- Burkholderia mallei (strain SAVP1): ctaB, Protoheme IX farnesyltransferase (A1UZV8; by sequence model)
- Burkholderia orbicola (strain AU 1054): ctaB, Protoheme IX farnesyltransferase (Q1BTD0; by sequence model)
- Burkholderia orbicola (strain MC0-3): ctaB, Protoheme IX farnesyltransferase (B1JZ41; by sequence model)
- Burkholderia pseudomallei (strain 1106a): ctaB, Protoheme IX farnesyltransferase (A3NR29; by sequence model)
- Burkholderia pseudomallei (strain 1710b): ctaB, Protoheme IX farnesyltransferase (Q3JWF7; by sequence model)
- Burkholderia pseudomallei (strain 668): ctaB, Protoheme IX farnesyltransferase (A3N5D1; by sequence model)
- Burkholderia pseudomallei (strain K96243): ctaB, Protoheme IX farnesyltransferase (Q63XS7; by sequence model)
- Burkholderia thailandensis (strain ATCC 700388 / DSM 13276 / CCUG 48851 / CIP 106301 / E264): ctaB, Protoheme IX farnesyltransferase (Q2T1F6; by sequence model)
- Burkholderia vietnamiensis (strain G4 / LMG 22486) (Burkholderia cepacia (strain R1808)): ctaB, Protoheme IX farnesyltransferase (A4JI25; by sequence model)
- Caldivirga maquilingensis (strain ATCC 700844 / DSM 13496 / JCM 10307 / IC-167): ctaB, Protoheme IX farnesyltransferase (A8MC59; by sequence model)
- Caulobacter sp. (strain K31): ctaB, Protoheme IX farnesyltransferase (B0T0X6; by sequence model)
- Caulobacter vibrioides (strain ATCC 19089 / CIP 103742 / CB 15) (Caulobacter crescentus): ctaB, Protoheme IX farnesyltransferase (Q9A301; by sequence model)
- Cenarchaeum symbiosum (strain A): ctaB1, Protoheme IX farnesyltransferase 1 (A0RUY7; by sequence model); ctaB2, Protoheme IX farnesyltransferase 2 (A0RZ28; by sequence model)
- Cereibacter sphaeroides (Rhodobacter sphaeroides): ctaB, Protoheme IX farnesyltransferase (P56938; by sequence model)
- Cereibacter sphaeroides (strain ATCC 17023 / DSM 158 / JCM 6121 / CCUG 31486 / LMG 2827 / NBRC 12203 / NCIMB 8253 / ATH 2.4.1.) (Rhodobacter sphaeroides): ctaB, Protoheme IX farnesyltransferase (Q3J5F9)
- Cereibacter sphaeroides (strain ATCC 17025 / ATH 2.4.3) (Rhodobacter sphaeroides): ctaB, Protoheme IX farnesyltransferase (A4WQ57; by sequence model)
- Cereibacter sphaeroides (strain ATCC 17029 / ATH 2.4.9) (Rhodobacter sphaeroides): ctaB, Protoheme IX farnesyltransferase (A3PGX5; by sequence model)
- Cereibacter sphaeroides (strain KD131 / KCTC 12085) (Rhodobacter sphaeroides): ctaB, Protoheme IX farnesyltransferase (B9KLZ5; by sequence model)
- Chelativorans sp. (strain BNC1): ctaB, Protoheme IX farnesyltransferase (Q11KD2; by sequence model)
- Chloroflexus aurantiacus (strain ATCC 29366 / DSM 635 / J-10-fl): ctaB, Protoheme IX farnesyltransferase (A9WAQ6)
- Christiangramia forsetii (strain DSM 17595 / CGMCC 1.15422 / KT0803) (Gramella forsetii): ctaB, Protoheme IX farnesyltransferase (A0LXT1; by sequence model)
- Chromobacterium violaceum (strain ATCC 12472 / DSM 30191 / JCM 1249 / CCUG 213 / NBRC 12614 / NCIMB 9131 / NCTC 9757 / MK): ctaB2, Protoheme IX farnesyltransferase 2 (Q7NQZ3; by sequence model); ctaB1, Protoheme IX farnesyltransferase 1 (Q7P0G0; by sequence model)
- Chromohalobacter israelensis (strain ATCC BAA-138 / DSM 3043 / CIP 106854 / NCIMB 13768 / 1H11) (Chromohalobacter salexigens): cyoE, Protoheme IX farnesyltransferase (Q1QYZ3; by sequence model)
- Citrobacter koseri (strain ATCC BAA-895 / CDC 4225-83 / SGSC4696): cyoE, Protoheme IX farnesyltransferase (A8AK26; by sequence model)
- Clavibacter michiganensis subsp. michiganensis (strain NCPPB 382): ctaB, Protoheme IX farnesyltransferase (A5CRS6; by sequence model)
- Clavibacter sepedonicus (Clavibacter michiganensis subsp. sepedonicus): ctaB, Protoheme IX farnesyltransferase (B0REI2; by sequence model)
- Colwellia psychrerythraea (strain 34H / ATCC BAA-681) (Vibrio psychroerythus): cyoE, Protoheme IX farnesyltransferase (Q48AB7; by sequence model)
- Corynebacterium diphtheriae (strain ATCC 700971 / NCTC 13129 / Biotype gravis): ctaB, Protoheme IX farnesyltransferase (Q6NH44; by sequence model)
- Corynebacterium efficiens (strain DSM 44549 / YS-314 / AJ 12310 / JCM 11189 / NBRC 100395): ctaB, Protoheme IX farnesyltransferase (Q8FT77; by sequence model)
- Corynebacterium glutamicum (strain ATCC 13032 / DSM 20300 / JCM 1318 / BCRC 11384 / CCUG 27702 / LMG 3730 / NBRC 12168 / NCIMB 10025 / NRRL B-2784 / 534): ctaB, Protoheme IX farnesyltransferase (Q8NQ66; by sequence model)
- Corynebacterium glutamicum (strain R): ctaB, Protoheme IX farnesyltransferase (A4QEE9; by sequence model)
- Corynebacterium jeikeium (strain K411): ctaB, Protoheme IX farnesyltransferase (Q4JVK2; by sequence model)
- Coxiella burnetii (strain CbuG_Q212) (Coxiella burnetii (strain Q212)): cyoE, Protoheme IX farnesyltransferase (B6J085; by sequence model)
- Coxiella burnetii (strain CbuK_Q154) (Coxiella burnetii (strain Q154)): cyoE, Protoheme IX farnesyltransferase (B6J736; by sequence model)
- Coxiella burnetii (strain Dugway 5J108-111): cyoE, Protoheme IX farnesyltransferase (A9KCC9; by sequence model)
- Coxiella burnetii (strain RSA 331 / Henzerling II): cyoE, Protoheme IX farnesyltransferase (A9NCT0; by sequence model)
- Coxiella burnetii (strain RSA 493 / Nine Mile phase I): cyoE, Protoheme IX farnesyltransferase (Q83CV6; by sequence model)
- Cronobacter sakazakii (strain ATCC BAA-894) (Enterobacter sakazakii): cyoE, Protoheme IX farnesyltransferase (A7MFG8; by sequence model)
- Cupriavidus metallidurans (strain ATCC 43123 / DSM 2839 / NBRC 102507 / CH34) (Ralstonia metallidurans): ctaB, Protoheme IX farnesyltransferase (Q1LRS0; by sequence model)
- Cupriavidus necator (strain ATCC 17699 / DSM 428 / KCTC 22496 / NCIMB 10442 / H16 / Stanier 337) (Ralstonia eutropha): ctaB, Protoheme IX farnesyltransferase (Q0KER8; by sequence model)
- Cupriavidus pinatubonensis (strain JMP 134 / LMG 1197) (Cupriavidus necator (strain JMP 134)): ctaB, Protoheme IX farnesyltransferase (Q476H8; by sequence model)
- Cupriavidus taiwanensis (strain DSM 17343 / BCRC 17206 / CCUG 44338 / CIP 107171 / LMG 19424 / R1) (Ralstonia taiwanensis (strain LMG 19424)): ctaB, Protoheme IX farnesyltransferase (B2AGR8; by sequence model)
- Cutibacterium acnes (strain DSM 16379 / KPA171202) (Propionibacterium acnes): ctaB, Protoheme IX farnesyltransferase (Q6A7G0; by sequence model)
- Cyanothece sp. (strain PCC 7425 / ATCC 29141): ctaB, Protoheme IX farnesyltransferase (B8HMH3; by sequence model)
- Cytophaga hutchinsonii (strain ATCC 33406 / DSM 1761 / CIP 103989 / NBRC 15051 / NCIMB 9469 / D465): ctaB, Protoheme IX farnesyltransferase (Q11SZ7; by sequence model)
- Dechloromonas aromatica (strain RCB): ctaB, Protoheme IX farnesyltransferase (Q47G19; by sequence model)
- Deinococcus geothermalis (strain DSM 11300 / CIP 105573 / AG-3a): ctaB, Protoheme IX farnesyltransferase (Q1J1C3; by sequence model)
- Deinococcus radiodurans (strain ATCC 13939 / DSM 20539 / JCM 16871 / CCUG 27074 / LMG 4051 / NBRC 15346 / NCIMB 9279 / VKM B-1422 / R1): ctaB, Protoheme IX farnesyltransferase (Q9RR78; by sequence model)
- Desulforudis audaxviator (strain MP104C): ctaB, Protoheme IX farnesyltransferase (B1I6G5; by sequence model)
- Dinoroseobacter shibae (strain DSM 16493 / NCIMB 14021 / DFL 12): ctaB, Protoheme IX farnesyltransferase (A8LHT6; by sequence model)
- Ectopseudomonas mendocina (strain ymp) (Pseudomonas mendocina): cyoE, Protoheme IX farnesyltransferase (A4XNK8; by sequence model)
- Edwardsiella ictaluri (strain 93-146): cyoE, Protoheme IX farnesyltransferase (C5BFX0; by sequence model)
- Ehrlichia canis (strain Jake): ctaB, Protoheme IX farnesyltransferase (Q3YR13; by sequence model)
- Ehrlichia chaffeensis (strain ATCC CRL-10679 / Arkansas): ctaB, Protoheme IX farnesyltransferase (Q2GFJ2; by sequence model)
- Ehrlichia ruminantium (strain Gardel): ctaB, Protoheme IX farnesyltransferase (Q5FGC3; by sequence model)
- Ehrlichia ruminantium (strain Welgevonden): ctaB, Protoheme IX farnesyltransferase (Q5HAA6; by sequence model)
- Ehrlichia sennetsu (strain ATCC VR-367 / Miyayama) (Neorickettsia sennetsu): ctaB, Protoheme IX farnesyltransferase (Q2GDE4; by sequence model)
- Enterobacter sp. (strain 638): cyoE, Protoheme IX farnesyltransferase (A4W799; by sequence model)
- Erwinia tasmaniensis (strain DSM 17950 / CFBP 7177 / CIP 109463 / NCPPB 4357 / Et1/99): cyoE, Protoheme IX farnesyltransferase (B2VHR9; by sequence model)
- Erythrobacter litoralis (strain HTCC2594): ctaB, Protoheme IX farnesyltransferase (Q2NCF2; by sequence model)
- Escherichia coli (strain ATCC 8739 / DSM 1576 / NBRC 3972 / NCIMB 8545 / WDCM 00012 / Crooks): cyoE, Protoheme IX farnesyltransferase (B1J021; by sequence model)
- Escherichia coli (strain K12 / DH10B): cyoE, Protoheme IX farnesyltransferase (B1XFL6; by sequence model)
- Escherichia coli (strain SMS-3-5 / SECEC): cyoE, Protoheme IX farnesyltransferase (B1LJI2; by sequence model)
- Escherichia coli (strain UTI89 / UPEC): cyoE, Protoheme IX farnesyltransferase (Q1RFB2; by sequence model)
- Escherichia coli O139:H28 (strain E24377A / ETEC): cyoE, Protoheme IX farnesyltransferase (A7ZII5; by sequence model)
- Escherichia coli O157:H7: cyoE, Protoheme IX farnesyltransferase (P0AEA7; by sequence model)
- Escherichia coli O1:K1 / APEC: cyoE, Protoheme IX farnesyltransferase (A1A897; by sequence model)
- Escherichia coli O6:H1 (strain CFT073 / ATCC 700928 / UPEC): cyoE, Protoheme IX farnesyltransferase (P0AEA6; by sequence model)
- Escherichia coli O6:K15:H31 (strain 536 / UPEC): cyoE, Protoheme IX farnesyltransferase (Q0TKL4; by sequence model)
- Escherichia coli O9:H4 (strain HS): cyoE, Protoheme IX farnesyltransferase (A7ZX84; by sequence model)
- Exiguobacterium artemiae (strain DSM 17290 / CCUG 55495 / CIP 109462 / JCM 13490 / 255-15) (Exiguobacterium sibiricum): ctaB, Protoheme IX farnesyltransferase (B1YIW5; by sequence model)
- Flavobacterium johnsoniae (strain ATCC 17061 / DSM 2064 / JCM 8514 / BCRC 14874 / CCUG 350202 / NBRC 14942 / NCIMB 11054 / UW101) (Cytophaga johnsonae): ctaB, Protoheme IX farnesyltransferase (A5FJD0; by sequence model)
- Flavobacterium psychrophilum (strain ATCC 49511 / DSM 21280 / CIP 103535 / JIP02/86): ctaB, Protoheme IX farnesyltransferase (A6H1E4; by sequence model)
- Francisella tularensis subsp. holarctica (strain FTNF002-00 / FTA): cyoE, Protoheme IX farnesyltransferase (A7N9N4; by sequence model)
- Francisella tularensis subsp. holarctica (strain LVS): cyoE, Protoheme IX farnesyltransferase (Q2A5L1; by sequence model)
- Francisella tularensis subsp. holarctica (strain OSU18): cyoE, Protoheme IX farnesyltransferase (Q0BNW5; by sequence model)
- Francisella tularensis subsp. novicida (strain ATCC 15482 / CCUG 33449 / U112): cyoE, Protoheme IX farnesyltransferase (A0Q4E4; by sequence model)
- Francisella tularensis subsp. tularensis (strain FSC 198): cyoE, Protoheme IX farnesyltransferase (Q14JF9; by sequence model)
- Francisella tularensis subsp. tularensis (strain SCHU S4 / Schu 4): cyoE, Protoheme IX farnesyltransferase (Q5NI07; by sequence model)
- Francisella tularensis subsp. tularensis (strain WY96-3418): cyoE, Protoheme IX farnesyltransferase (A4IZX0; by sequence model)
- Frankia alni (strain DSM 45986 / CECT 9034 / ACN14a): ctaB, Protoheme IX farnesyltransferase (Q0RH20; by sequence model)
- Frankia casuarinae (strain DSM 45818 / CECT 9043 / HFP020203 / CcI3): ctaB, Protoheme IX farnesyltransferase (Q2JCG7; by sequence model)
- Geobacillus kaustophilus (strain HTA426): ctaB, Protoheme IX farnesyltransferase (Q5L114; by sequence model)
- Geobacillus sp. (strain WCH70): ctaB, Protoheme IX farnesyltransferase (C5D862; by sequence model)
- Geobacillus thermodenitrificans (strain NG80-2): ctaB, Protoheme IX farnesyltransferase (A4ILX0; by sequence model)
- Geobacter metallireducens (strain ATCC 53774 / DSM 7210 / GS-15): ctaB, Protoheme IX farnesyltransferase (Q39Z26; by sequence model)
- Geobacter sulfurreducens (strain ATCC 51573 / DSM 12127 / PCA): ctaB, Protoheme IX farnesyltransferase (Q74GM3; by sequence model)
- Geotalea uraniireducens (strain Rf4) (Geobacter uraniireducens): ctaB, Protoheme IX farnesyltransferase (A5GCT1; by sequence model)
- Gibberella zeae (strain ATCC MYA-4620 / CBS 123657 / FGSC 9075 / NRRL 31084 / PH-1) (Wheat head blight fungus) (Fusarium graminearum): COX10, Protoheme IX farnesyltransferase, mitochondrial (Q4I5G1; by similarity)
- Gloeobacter violaceus (strain ATCC 29082 / PCC 7421): ctaB, Protoheme IX farnesyltransferase (Q7NIL7; by sequence model)
- Gloeothece citriformis (strain PCC 7424) (Cyanothece sp. (strain PCC 7424)): ctaB, Protoheme IX farnesyltransferase (B7KHX2; by sequence model)
- Gluconacetobacter diazotrophicus (strain ATCC 49037 / DSM 5601 / CCUG 37298 / CIP 103539 / LMG 7603 / PAl5): ctaB, Protoheme IX farnesyltransferase (A9HKH7; by sequence model)
- Gluconobacter oxydans (strain 621H) (Gluconobacter suboxydans): ctaB, Protoheme IX farnesyltransferase (Q5FPU4; by sequence model)
- Granulibacter bethesdensis (strain ATCC BAA-1260 / CGDNIH1): ctaB, Protoheme IX farnesyltransferase (Q0BPU7; by sequence model)
- Hahella chejuensis (strain KCTC 2396): cyoE, Protoheme IX farnesyltransferase (Q2SQU8; by sequence model)
- Halalkalibacterium halodurans (strain ATCC BAA-125 / DSM 18197 / FERM 7344 / JCM 9153 / C-125) (Bacillus halodurans): ctaB, Protoheme IX farnesyltransferase (Q9K9M9; by sequence model)
- Haloarcula marismortui (strain ATCC 43049 / DSM 3752 / JCM 8966 / VKM B-1809) (Halobacterium marismortui): ctaB, Protoheme IX farnesyltransferase (Q5V5S6)
- Halobacterium salinarum (strain ATCC 29341 / DSM 671 / R1): ctaB, Protoheme IX farnesyltransferase (B0R3W4)
- Halobacterium salinarum (strain ATCC 700922 / JCM 11081 / NRC-1) (Halobacterium halobium): ctaB, Protoheme IX farnesyltransferase (Q9HRJ8)
- Haloquadratum walsbyi (strain DSM 16790 / HBSQ001): ctaB, Protoheme IX farnesyltransferase (Q18JU9)
- Herminiimonas arsenicoxydans: ctaB, Protoheme IX farnesyltransferase (A4G936; by sequence model)
- Homo sapiens (Human): COX10, Protoheme IX farnesyltransferase, mitochondrial (Q12887; by similarity)
- Hyperthermus butylicus (strain DSM 5456 / JCM 9403 / PLM1-5): ctaB, Protoheme IX farnesyltransferase (A2BM25; by sequence model)
- Hyphomonas neptunium (strain ATCC 15444): ctaB, Protoheme IX farnesyltransferase (Q0C3D1; by sequence model)
- Idiomarina loihiensis (strain ATCC BAA-735 / DSM 15497 / L2-TR): cyoE, Protoheme IX farnesyltransferase (Q5R0Y6; by sequence model)
- Jannaschia sp. (strain CCS1): ctaB, Protoheme IX farnesyltransferase (Q28MJ1; by sequence model)
- Janthinobacterium sp. (strain Marseille) (Minibacterium massiliensis): ctaB, Protoheme IX farnesyltransferase (A6T2T7; by sequence model)
- Kineococcus radiotolerans (strain ATCC BAA-149 / DSM 14245 / SRS30216): ctaB, Protoheme IX farnesyltransferase (A6WC46; by sequence model)
- Klebsiella pneumoniae subsp. pneumoniae (strain ATCC 700721 / MGH 78578): cyoE, Protoheme IX farnesyltransferase (A6T5H1; by sequence model)
- Korarchaeum cryptofilum (strain OPF8): ctaB, Protoheme IX farnesyltransferase (B1L5A4; by sequence model)
- Koribacter versatilis (strain Ellin345): ctaB, Protoheme IX farnesyltransferase (Q1IPI1; by sequence model)
- Legionella pneumophila (strain Corby): cyoE, Protoheme IX farnesyltransferase (A5IHI2; by sequence model)
- Legionella pneumophila (strain Lens): cyoE, Protoheme IX farnesyltransferase (Q5WZC7; by sequence model)
- Legionella pneumophila (strain Paris): cyoE, Protoheme IX farnesyltransferase (Q5X7X6; by sequence model)
- Legionella pneumophila subsp. pneumophila (strain Philadelphia 1 / ATCC 33152 / DSM 7513): cyoE, Protoheme IX farnesyltransferase (Q5ZYG0; by sequence model)
- Leifsonia xyli subsp. xyli (strain CTCB07): ctaB, Protoheme IX farnesyltransferase (Q6AF34; by sequence model)
- Leptospira biflexa serovar Patoc (strain Patoc 1 / ATCC 23582 / Paris): ctaB, Protoheme IX farnesyltransferase (B0SMP1; by sequence model)
- Leptospira biflexa serovar Patoc (strain Patoc 1 / Ames): ctaB, Protoheme IX farnesyltransferase (B0SE58; by sequence model)
- Leptospira borgpetersenii serovar Hardjo-bovis (strain JB197): ctaB, Protoheme IX farnesyltransferase (Q04PG4; by sequence model)
- Leptospira borgpetersenii serovar Hardjo-bovis (strain L550): ctaB, Protoheme IX farnesyltransferase (Q055W1; by sequence model)
- Leptospira interrogans serogroup Icterohaemorrhagiae serovar Lai (strain 56601): ctaB, Protoheme IX farnesyltransferase (Q8F9F8; by sequence model)
- Leptospira interrogans serogroup Icterohaemorrhagiae serovar copenhageni (strain Fiocruz L1-130): ctaB, Protoheme IX farnesyltransferase (Q72VU2; by sequence model)
- Leptothrix cholodnii (strain ATCC 51168 / LMG 8142 / SP-6) (Leptothrix discophora (strain SP-6)): ctaB, Protoheme IX farnesyltransferase (B1Y6Q4; by sequence model)
- Listeria innocua serovar 6a (strain ATCC BAA-680 / CLIP 11262): ctaB, Protoheme IX farnesyltransferase (Q929W0; by sequence model)
- Listeria monocytogenes serotype 4a (strain HCC23): ctaB, Protoheme IX farnesyltransferase (B8DH72; by sequence model)
- Listeria monocytogenes serotype 4b (strain CLIP80459): ctaB, Protoheme IX farnesyltransferase (C1KX10; by sequence model)
- Listeria monocytogenes serotype 4b (strain F2365): ctaB, Protoheme IX farnesyltransferase (Q71XV7; by sequence model)
- Listeria monocytogenes serovar 1/2a (strain ATCC BAA-679 / EGD-e): ctaB, Protoheme IX farnesyltransferase (Q8Y5K3; by sequence model)
- Listeria welshimeri serovar 6b (strain ATCC 35897 / DSM 20650 / CCUG 15529 / CIP 8149 / NCTC 11857 / SLCC 5334 / V8): ctaB, Protoheme IX farnesyltransferase (A0AKG3; by sequence model)
- Lysinibacillus sphaericus (strain C3-41): ctaB1, Protoheme IX farnesyltransferase 1 (B1HPV1; by sequence model); ctaB2, Protoheme IX farnesyltransferase 2 (B1HST2; by sequence model)
- Macrococcoides caseolyticum (strain JCSC5402) (Macrococcus caseolyticus): ctaB, Protoheme IX farnesyltransferase (B9EB27; by sequence model)
- Maricaulis maris (strain MCS10) (Caulobacter maris): ctaB, Protoheme IX farnesyltransferase (Q0AMG9; by sequence model)
- Marinobacter nauticus (strain ATCC 700491 / DSM 11845 / VT8) (Marinobacter aquaeolei): cyoE, Protoheme IX farnesyltransferase (A1TWQ8; by sequence model)
- Marinomonas sp. (strain MWYL1): cyoE, Protoheme IX farnesyltransferase (A6VRF6; by sequence model)
- Mesorhizobium japonicum (strain LMG 29417 / CECT 9101 / MAFF 303099) (Mesorhizobium loti (strain MAFF 303099)): ctaB2, Protoheme IX farnesyltransferase 2 (Q985X0; by sequence model); ctaB1, Protoheme IX farnesyltransferase 1 (Q98LF1; by sequence model)
- Metallosphaera sedula (strain ATCC 51363 / DSM 5348 / JCM 9185 / NBRC 15509 / TH2): ctaB, Protoheme IX farnesyltransferase (A4YI90; by sequence model)
- Methylibium petroleiphilum (strain ATCC BAA-1232 / LMG 22953 / PM1): ctaB, Protoheme IX farnesyltransferase (A2SKN7; by sequence model)
- Methylobacillus flagellatus (strain ATCC 51484 / DSM 6875 / VKM B-1610 / KT): ctaB, Protoheme IX farnesyltransferase (Q1H1S8; by sequence model)
- Methylobacterium nodulans (strain LMG 21967 / CNCM I-2342 / ORS 2060): ctaB, Protoheme IX farnesyltransferase (B8I9Q3; by sequence model)
- Methylobacterium radiotolerans (strain ATCC 27329 / DSM 1819 / JCM 2831 / NBRC 15690 / NCIMB 10815 / 0-1): ctaB, Protoheme IX farnesyltransferase (B1M595; by sequence model)
- Methylobacterium sp. (strain 4-46): ctaB, Protoheme IX farnesyltransferase (B0UFS2; by sequence model)
- Methylocella silvestris (strain DSM 15510 / CIP 108128 / LMG 27833 / NCIMB 13906 / BL2): ctaB, Protoheme IX farnesyltransferase (B8EPK3; by sequence model)
- Methylococcus capsulatus (strain ATCC 33009 / NCIMB 11132 / Bath): cyoE, Protoheme IX farnesyltransferase (Q60CP3; by sequence model)
- Methylorubrum extorquens (strain CM4 / NCIMB 13688) (Methylobacterium extorquens): ctaB, Protoheme IX farnesyltransferase (B7KVJ7; by sequence model)
- Methylorubrum populi (strain ATCC BAA-705 / NCIMB 13946 / BJ001) (Methylobacterium populi): ctaB, Protoheme IX farnesyltransferase (B1ZKN8; by sequence model)
- Microcystis aeruginosa (strain NIES-843 / IAM M-2473): ctaB, Protoheme IX farnesyltransferase (B0JGA8; by sequence model)
- Mus musculus (Mouse): Cox10, Protoheme IX farnesyltransferase, mitochondrial (Q8CFY5; by similarity)
- Mycobacterium avium (strain 104): ctaB, Protoheme IX farnesyltransferase (A0QHX0; by sequence model)
- Mycobacterium bovis (strain ATCC BAA-935 / AF2122/97): ctaB, Protoheme IX farnesyltransferase (Q7U021; by sequence model)
- Mycobacterium bovis (strain BCG / Pasteur 1173P2): ctaB, Protoheme IX farnesyltransferase (A1KIP0; by sequence model)
- Mycobacterium bovis (strain BCG / Tokyo 172 / ATCC 35737 / TMC 1019): ctaB, Protoheme IX farnesyltransferase (C1AN96; by sequence model)
- Mycobacterium leprae (strain TN): ctaB, Protoheme IX farnesyltransferase (Q9CCN4; by sequence model)
- Mycobacterium sp. (strain JLS): ctaB, Protoheme IX farnesyltransferase (A3PZB2; by sequence model)
- Mycobacterium sp. (strain KMS): ctaB, Protoheme IX farnesyltransferase (A1UFQ0; by sequence model)
- Mycobacterium sp. (strain MCS): ctaB, Protoheme IX farnesyltransferase (Q1B9B1; by sequence model)
- Mycobacterium tuberculosis (strain ATCC 25177 / H37Ra): ctaB, Protoheme IX farnesyltransferase (A5U2F4; by sequence model)
- Mycobacterium tuberculosis (strain ATCC 25618 / H37Rv): ctaB, Protoheme IX farnesyltransferase (P9WFR7; by sequence model)
- Mycobacterium tuberculosis (strain CDC 1551 / Oshkosh): ctaB, Protoheme IX farnesyltransferase (P9WFR6; by sequence model)
- Mycobacterium tuberculosis (strain F11): ctaB1, Protoheme IX farnesyltransferase (A1QRH1; by sequence model)
